Curated chemical-gene interactions, Comparative Toxicogenomics Database
Organism: Mus musculus

Interactions in context:
- [the compound co-treated with AGT protein] results in increased expression of MRC1 protein (PMID 34516974)
- the compound inhibits the reaction [AGT protein affects the localization of RELA protein] (PMID 34516974)
- the compound inhibits the reaction [AGT protein results in decreased expression of TREM2 protein] (PMID 34516974)
- the compound inhibits the reaction [AGT protein results in increased expression of and results in increased secretion of IL1B protein] (PMID 34516974)
- the compound inhibits the reaction [AGT protein results in increased expression of and results in increased secretion of IL6 protein] (PMID 34516974)
- the compound inhibits the reaction [AGT protein results in increased expression of and results in increased secretion of TNF protein] (PMID 34516974)
- the compound inhibits the reaction [AGT protein results in increased expression of CD86 protein] (PMID 34516974)
- the compound inhibits the reaction [AGT protein results in increased expression of MYD88 protein] (PMID 34516974)
- the compound inhibits the reaction [AGT protein results in increased expression of NOS2 protein] (PMID 34516974)
- the compound inhibits the reaction [AGT protein results in increased expression of TLR4 protein] (PMID 34516974)
- the compound inhibits the reaction [lipopolysaccharide, Escherichia coli O111 B4 results in increased expression of CD86 protein] (PMID 34516974)
- the compound inhibits the reaction [lipopolysaccharide, Escherichia coli O111 B4 results in increased expression of IL1B protein] (PMID 34516974)
- the compound inhibits the reaction [lipopolysaccharide, Escherichia coli O111 B4 results in increased expression of IL6 protein] (PMID 34516974)
- the compound inhibits the reaction [lipopolysaccharide, Escherichia coli O111 B4 results in increased expression of MYD88 protein] (PMID 34516974)
- the compound inhibits the reaction [lipopolysaccharide, Escherichia coli O111 B4 results in increased expression of NOS2 protein] (PMID 34516974)
- the compound inhibits the reaction [lipopolysaccharide, Escherichia coli O111 B4 affects the localization of RELA protein] (PMID 34516974)
- the compound inhibits the reaction [lipopolysaccharide, Escherichia coli O111 B4 results in increased expression of TLR4 protein] (PMID 34516974)
- the compound inhibits the reaction [lipopolysaccharide, Escherichia coli O111 B4 results in increased expression of TNF protein] (PMID 34516974)
- the compound inhibits the reaction [lipopolysaccharide, Escherichia coli O111 B4 results in decreased expression of TREM2 protein] (PMID 34516974)

Effects on cell and tissue processes:
- the compound inhibits the reaction [AGT protein results in increased filopodium assembly], in Microglia, Cell Line, Transformed (PMID 34516974)
- the compound inhibits the reaction [[AGT protein affects protein import into nucleus] which results in increased import of RELA protein], in Microglia, Cell Line, Transformed, Cell Nucleus (PMID 34516974)

Compound: harpagide (MeSH C033250)
